MNXR167098: reaction in the MetaNetX namespace

Reaction: hexadecanoyl-CoA (MNXM1106160) + 1-tetradecanoyl-sn-glycero-3-phospho-(1'-sn-glycerol) (MNXM1371574) = CoA (MNXM727276) + 1-tetradecanoyl-2-hexadecanoyl-sn-glycero-3-phospho-(1'-sn-glycerol) (MNXM73528)
Mass and charge balanced.
Compounds:
- hexadecanoyl-CoA (MNXM1106160; chebi:57379), C37H62N7O17P3S, charge -4, SMILES CCCCCCCCCCCCCCCC(=O)SCCNC(=O)CCNC(=O)[C@H](O)C(C)(C)COP(=O)([O-])OP(=O)([O-])OC[C@H]1O[C@@H](N2C=NC3=C2N=CN=C3N)[C@H](O)[C@@H]1OP(=O)([O-])[O-]
- 1-tetradecanoyl-sn-glycero-3-phospho-(1'-sn-glycerol) (MNXM1371574; chebi:72826), C20H40O9P, charge -1, SMILES CCCCCCCCCCCCCC(=O)OC[C@@H](O)COP(=O)([O-])OC[C@@H](O)CO
- CoA (MNXM727276; chebi:57287), C21H32N7O16P3S, charge -4, SMILES CC(C)(COP(=O)([O-])OP(=O)([O-])OC[C@H]1O[C@@H](N2C=NC3=C2N=CN=C3N)[C@H](O)[C@@H]1OP(=O)([O-])[O-])[C@@H](O)C(=O)NCCC(=O)NCCS
- 1-tetradecanoyl-2-hexadecanoyl-sn-glycero-3-phospho-(1'-sn-glycerol) (MNXM73528; chebi:72830), C36H70O10P, charge -1, SMILES CCCCCCCCCCCCCCCC(=O)O[C@H](COC(=O)CCCCCCCCCCCCC)COP(=O)([O-])OC[C@@H](O)CO

The same reaction in each source database:
- Rhea 35855: 1-tetradecanoyl-sn-glycero-3-phospho-(1'-sn-glycerol) + hexadecanoyl-CoA = 1-tetradecanoyl-2-hexadecanoyl-sn-glycero-3-phospho-(1'-sn-glycerol) + CoA
